Fexofenadine (INN)
KEGG drug D07958
Also called: Telfast (TN)

[Properties]
  Formula: C32H39NO4
  Exact mass: 501.2879
  Mol weight: 501.65

[Efficacy]
  Antiallergic, H1 receptor antagonist

[Targets]
  HRH1

[Pathways of the targets]
  Neuroactive ligand-receptor interaction (hsa04080)
  Inflammatory mediator regulation of TRP channels (hsa04750)

[Class]
  Anti-allergic agent
  DG01557  Histamine receptor antagonist
  DG01482  Histamine receptor H1 antagonist

[Classification]
  Anatomical Therapeutic Chemical (ATC) classification > R RESPIRATORY SYSTEM > R06 ANTIHISTAMINES FOR SYSTEMIC USE > R06A ANTIHISTAMINES FOR SYSTEMIC USE > R06AX Other antihistamines for systemic use > R06AX26 Fexofenadine
  Risk category of Japanese OTC drugs > Second-class OTC drugs > Inorganic and organic chemicals > Fexofenadine
  Drug groups > Anti-allergic agent > DG01557  Histamine receptor antagonist > DG01482  Histamine receptor H1 antagonist > DG01117  Fexofenadine
  Target-based classification of drugs > G Protein-coupled receptors > Rhodopsin family > Histamine > HRH1

[Comment]
  Same as: C06999
  ATC code: R06AX26
  Chemical structure group: DG01117
  Product (DG01117): D00671<JP>

[Cross-references]
  CAS: 83799-24-0
  PubChem: 96024653
  LigandBox: D07958
  NIKKAJI: J413.164I
